Automatic matches of the figure's words to Homo sapiens gene names (unchecked): PRKAR1B-AS2, PTEN, PDK1, TSC2, TSC1, RPS6

Caption: Schematic illustration showing activation of the phosphoinositide 3-kinase (PI3K)/protein kinase B (AKT)/mammalian target of rapamycin (mTOR) pathway and how PRKAR1B-AS2 regulates it. Specific growth factor (GF) binds to its cognate receptor tyrosine kinase (RTK) leading to autophosphorylation of the tyrosine kinase domain and recruitment of PI3K to the inner layer of cell membrane. The catalytic subunit of PI3K, in turn, induces phosphorylation of phosphatidylinositol bisphosphate (PIP2) to produce the second messenger phosphatidylinositol triphosphate (PIP3). PIP3 and phosphoinositide-dependent kinase 1 (PDK1) activate protein kinase B (AKT) via phosphorylation at threonine residue (T308), resulting in sequential phosphorylation and activation of the downstream targets mammalian target of rapamycin (mTOR), S6 kinase (S6K), S6 ribosomal protein (rpS6), and 4E-binding protein 1 (4E-BP1). Activation of this pathway stimulates protein synthesis and proliferation and confers chemoresistance. PRKAR1B-AS2 induces PI3K-110α expression and phosphorylation of PDK1, AKT, and mTOR and therefore activating proliferation and conferring cisplatin and alpelisib resistance.
Paper: PRKAR1B-AS2 Long Noncoding RNA Promotes Tumorigenesis, Survival, and Chemoresistance via the PI3K/AKT/mTOR Pathway. Abdelrahman M. Elsayed, et al. Int J Mol Sci. 2021 Feb;22(4):1882. PMC7918312, F7
Pathway figure: Schematic illustration showing activation of the phosphoinositide 3-kinase (PI3K)/protein kinase B (AKT)/mammalian target of rapamycin (mTOR) pathway and how PRKAR1B-AS2 regulates it
